Mtmr12, myotubularin related protein 12 (Mus musculus)
======================================================

Lipid-related gene in the LIPID MAPS Proteome Database (LMP006555). Gene ID 268783. UniProt Q80TA6.

Synonyms: 3Pap; 4932703C11; C730015A02Rik; Pip3ap; mKIAA1682
Alternate names: myotubularin-related protein 12; phosphatidylinositol-3-phosphatase associated protein; phosphatidylinositol-3 phosphate 3-phosphatase adaptor subunit
Map Location: 15 A1 15
Function: Catalytically inactive phosphatase that plays a role as an adapter for the phosphatase myotubularin to regulate myotubularin intracellular location. {ECO:0000250}.
Similarity: Belongs to the protein-tyrosine phosphatase family. Non-receptor class myotubularin subfamily. {ECO:0000305}.
Similarity: Contains 1 myotubularin phosphatase domain. {ECO:0000255 PROSITE-ProRule:PRU00669}.
Subcellular Location: Cytoplasm {ECO:0000250}.
Subunit: Interacts with myotubularin MTM1 and myotubularin-related MTMR2. {ECO:0000250}.
GO function: phosphatase activity (IEA)
GO component: cytoplasm (IEA)
Domains: Myotubularin-associated; Myotubularin-like phosphatase domain; Pleckstrin homology-like domain; Protein-tyrosine phosphatase-like